Relations of Homo sapiens FGFBP3 in Comparative Toxicogenomics Database, through Pathway Commons
Pathway Commons computed the links between genes from records about chemicals. Many just mean that two genes share a chemical or a treatment in the cited papers.

FGFBP3 has its expression controlled by FGF2 [PMID 37664457]; NOG [PMID 27188386]; PIK3CA [PMID 20453058].
FGFBP3 is affected by 2,3,7,8-tetrachlorodibenzodioxine [PMID 21570461, 21632981, 32109520, 33387578, 36370075]; Arsenic [PMID 25304211]; N(alpha)-methyl-L-tryptophan [PMID 31054353]; acrylamide [PMID 32763439]; all-trans-retinoic acid [PMID 21934132]; benzo[a]pyrene [PMID 27901495]; cisplatin [PMID 27392435]; copper(II) sulfate [PMID 19549813]; cyclosporin A [PMID 25562108]; dorsomorphin [PMID 27188386]; entinostat [PMID 26272509, 27188386]; gold molecular entity [PMID 34973136]; methylmercury chloride [PMID 23179753, 26272509, 27188386, 28001369]; panobinostat [PMID 26272509, 27188386]; propanal [PMID 26079696]; quercetin [PMID 21632981]; silicon dioxide [PMID 25895662]; thimerosal [PMID 27188386]; trichostatin A [PMID 24935251, 26272509, 27188386]; triclosan [PMID 30510588]; valproic acid [PMID 17963808, 23179753, 24383497, 24935251, 25192806, 25979313 and 3 more]; vorinostat [PMID 27188386].